L-lysine biosynthesis via DAP pathway in Bifidobacterium longum (strain NCC 2705)

Class: Amino-acid biosynthesis

Sub-pathway: (S)-tetrahydrodipicolinate from L-aspartate
Step 3 of 4: 4-hydroxy-tetrahydrodipicolinate synthase, gene dapA (BL1193), UniProt Q8G527, EC 4.3.3.7
  L-aspartate 4-semialdehyde + pyruvate = (2S,4S)-4-hydroxy-2,3,4,5-tetrahydrodipicolinate + H2O + H(+) [RHEA:34171]
  Location: Cytoplasm
  Evidence for the pathway: by sequence model
Step 4 of 4: 4-hydroxy-tetrahydrodipicolinate reductase, gene dapB (BL1194), UniProt Q8G526, EC 1.17.1.8
  (S)-2,3,4,5-tetrahydrodipicolinate + NAD(+) + H2O = (2S,4S)-4-hydroxy-2,3,4,5-tetrahydrodipicolinate + NADH + H(+) [RHEA:35323]
  (S)-2,3,4,5-tetrahydrodipicolinate + NADP(+) + H2O = (2S,4S)-4-hydroxy-2,3,4,5-tetrahydrodipicolinate + NADPH + H(+) [RHEA:35331]
  Location: Cytoplasm
  Function: Catalyzes the conversion of 4-hydroxy-tetrahydrodipicolinate (HTPA) to tetrahydrodipicolinate.
  Evidence for the pathway: by sequence model

Sub-pathway: LL-2,6-diaminopimelate from (S)-tetrahydrodipicolinate (succinylase route)
Step 1 of 3: 2,3,4,5-tetrahydropyridine-2,6-dicarboxylate N-succinyltransferase, gene dapD (BL1734), UniProt Q8G3M4, EC 2.3.1.117
  (S)-2,3,4,5-tetrahydrodipicolinate + succinyl-CoA + H2O = (S)-2-succinylamino-6-oxoheptanedioate + CoA [RHEA:17325]
  Location: Cytoplasm
  Function: Catalyzes the conversion of the cyclic tetrahydrodipicolinate (THDP) into the acyclic N-succinyl-L-2-amino-6-oxopimelate using succinyl-CoA.
  Evidence for the pathway: by sequence model
